Psma6 (proteasome subunit alpha 6)
Mus musculus, PhosphoSitePlus regulatory sites

Protein type: EC 3.4.25.1; Protease; Proteasome complex
UniProt: Q9QUM9

Modified sites with a known effect (1):
- K104 acetylation: EAANWKYkYGYEIPV | domain Proteasome | function: protein degradation | PMID 24037710
